A human gene variant entry

Variations:
  translocation t(1;19)(q23;p13); COSF: 1490 2124 2130

Networks:
  Transcription (cancer) (nt06240)

Diseases:
  B-cell acute lymphoblastic leukemia (H00001)

The variant described above: E2A-PBX1 fusion
KEGG variant 5087v1, Homo sapiens
Type: 
Gene: PBX1  pre-B-cell leukemia transcription factor 1 isoform 1

References:
  Sera Y et al. Identification of cooperative genes for E2A-PBX1 to develop acute lymphoblastic leukemia. Cancer Sci 107:890-8 (2016) PMID:27088431
